Masp1-Mbl2 complex
Rattus norvegicus, CORUM

Functions: complement activation, lectin pathway
Purification: cosedimentation through density gradients
Reference: PMID 11337510

Subunits (2):
- Masp1 (MBL associated serine protease 1): Mannan-binding lectin serine protease 1
- Mbl2 (mannose binding lectin 2): Mannose-binding protein C
